Ajmaline
Mus musculus, Comparative Toxicogenomics Database, MeSH D000404

Ajmaline results in decreased activity of protein:
- Scn5a (PMID 20174578)
